ARHGAP8 (Rho GTPase activating protein 8)
Homo sapiens, PhosphoSitePlus regulatory sites

Protein type: GAP; GAP, Rac/Rho; Motility/polarity/chemotaxis
UniProt: P85298

Modified sites with a known effect (1):
- S455 phosphorylation: TKPTLPPsPLMAARR | function: activity, induced; molecular association, regulation; protein conformation | process: cell growth, induced | protein binding: LAMTOR3 (induced); MEK1 (induced) | note: LAMTOR3-mediated nuclear accumulation of phospho-ERK1/2 | PMID 28092672
